Reaction: L-isoleucine + L-serine + L-arginine = Isolecyl-Seryl-Arginine + 2 H2O
Mass and charge balanced.
Compounds:
- L-isoleucine (MNXM728337; chebi:58045), C6H13NO2, charge 0, SMILES CC[C@H](C)[C@H]([NH3+])C(=O)[O-]
- L-serine (MNXM737787; chebi:33384), C3H7NO3, charge 0, SMILES [NH3+][C@@H](CO)C(=O)[O-]
- L-arginine (MNXM739527; chebi:32682), C6H15N4O2, charge 1, SMILES NC(=[NH2+])NCCC[C@H]([NH3+])C(=O)[O-]
- Isolecyl-Seryl-Arginine (MNXM744760; biggM:ileserarg), C15H31N6O5, charge 1, SMILES CCC(C)[C@@H](N)C(=O)N[C@@H](CO)C(=O)N[C@H](CCCNC(N)=[NH2+])C(=O)O
- H2O (WATER; mnx:WATER), H2O, charge 0, SMILES [H]O[H]

The same reaction in each source database:
- BiGG: L-Arginine + L-Isoleucine + L-Serine = 2 H2O H2O + Isolecyl-Seryl-Arginine
- VMH: 2 Water + Isolecyl-Seryl-Arginine => L-serine + L-arginine + L-isoleucine

Names: Metabolism (Formation/Degradation) of IleSerArg

Source identifiers: BiGG ILESERARGr, VMH ILESERARGr
MetaNetX MNXR158994
